# TPP regulon

Organism: Clostridium novyi NT
Source: RegPrecise 3
Regulator type: RNA regulatory element
Size: 5 genes in 3 operons
Method: comparative genomics reconstruction; positions are relative to the first gene's start codon

Regulated operons:
Operon thiD-thiM-thiE
  Element: TTAAGTTGCAGGGGT... at -275 (score 77.2)
  thiD (NT01CX_0246): Phosphomethylpyrimidine kinase (EC 2.7.4.7)
  thiM (NT01CX_0247): Hydroxyethylthiazole kinase (EC 2.7.1.50)
  thiE (NT01CX_0248): Thiamin-phosphate pyrophosphorylase (EC 2.5.1.3)
Operon thiC
  Element: ATCGTTTGCGGGGGA... at -202 (score 62.9)
  thiC (NT01CX_0092): Thiamine biosynthesis protein ThiC
Operon thiT
  Element: TTTTTAACTAGGGGT... at -317 (score 70.4)
  thiT (NT01CX_1441): Substrate-specific component ThiT of thiamin ECF transporter

Biological process: Thiamine biosynthesis
Effector: Thiamine pyrophosphate
Regulator family: RF00059
Regulog: TPP - Clostridiaceae
